PEX1 (SGD:S000001680)
Organism: Saccharomyces cerevisiae S288C
Type: Gene Ontology causal activity model

Annotated activities:
- PEX1 has ATP hydrolysis activity [PMID 15634331]
- PEX1 acts in protein import into peroxisome matrix, receptor recycling [PMID 16007078]
- PEX1 acts in protein unfolding (part of protein import into peroxisome matrix) [PMID 29321502]
Other statements:
- PEX1 (located in cytosol) [PMID 26928762]
- PEX1 (located in peroxisomal membrane) [PMID 16911527]
- PEX1 (located in peroxisome) [PMID 14562095]